Organism: Acinetobacter baumannii (strain AB307-0294)

Member: Acyl carrier protein, gene acpP (ABBFA_002793), UniProt B7GYR8
  Location: Cytoplasm
  Function: Carrier of the growing fatty acid chain in fatty acid biosynthesis.
  Evidence for the pathway: by sequence model

Pathway: fatty acid biosynthesis (lipid metabolism) in Acinetobacter baumannii (strain AB307-0294).
